A drug

[Properties]
  Formula: C17H25NO3. HCl
  Exact mass: 327.1601
  Mol weight: 327.84

[Efficacy]
  Antiglaucoma, beta-Adrenergic receptor antagonist

[Targets]
  ADRB1
  ADRB2

[Pathways of the targets]
  cGMP-PKG signaling pathway (hsa04022)
  cAMP signaling pathway (hsa04024)
  Neuroactive ligand-receptor interaction (hsa04080)

[Interactions]
  Drug interaction

[Class]
  Cardiovascular agent
  DG01466  Adrenergic receptor antagonist
  DG01464  beta-Adrenergic receptor antagonist (Beta blocker)

The drug described above: Bunolol hydrochloride (USAN)
KEGG drug D03177

[Classification]
  Drug groups > Cardiovascular agent > DG01466  Adrenergic receptor antagonist > DG01464  beta-Adrenergic receptor antagonist (Beta blocker)
  Target-based classification of drugs > G Protein-coupled receptors > Rhodopsin family > Adrenaline > ADRB1
  Target-based classification of drugs > G Protein-coupled receptors > Rhodopsin family > Adrenaline > ADRB2

[Cross-references]
  CAS: 31969-05-8
  PubChem: 17397331
  LigandBox: D03177
